Curated chemical-gene interactions, Comparative Toxicogenomics Database
Organism: Homo sapiens

The compound results in decreased activity of protein:
- ACHE, BCHE (PMID 31276662)

Compound: K456 compound (MeSH C584565)
